# PIL5 regulon

Organism: Arabidopsis thaliana
Source: AGRIS AtRegNet

Activated targets (110):
- AT1G01260, basic helix-loop-helix (bHLH) DNA-binding superfamily protein: direct, Oh et al. 2009, PMID 19244139
- SPPL4 (AT1G01650), SIGNAL PEPTIDE PEPTIDASE-LIKE 4: direct, Oh et al. 2009, PMID 19244139
- ATAF1 (AT1G01720), NAC (No Apical Meristem) domain transcriptional regulator superfamily protein: direct, Oh et al. 2009, PMID 19244139
- AT1G03590, Protein phosphatase 2C family protein: direct, Oh et al. 2009, PMID 19244139
- PSB27 (AT1G03600), photosystem II family protein: direct, Oh et al. 2009, PMID 19244139
- AT1G03610, plant/protein (DUF789): direct, Oh et al. 2009, PMID 19244139
- SOM (AT1G03790), Zinc finger C-x8-C-x5-C-x3-H type family protein: direct, Oh et al. 2009, PMID 19244139
- ABCC5 (AT1G04120), multidrug resistance-associated protein 5: direct, Oh et al. 2009, PMID 19244139
- ARA-2 (AT1G06400), Ras-related small GTP-binding family protein: direct, Oh et al. 2009, PMID 19244139
- HAI2 (AT1G07430), highly ABA-induced PP2C protein 2: direct, Oh et al. 2009, PMID 19244139
- ACHT4 (AT1G08570), atypical CYS HIS rich thioredoxin 4: direct, Oh et al. 2009, PMID 19244139
- PHYA (AT1G09570), phytochrome A: direct, Oh et al. 2009, PMID 19244139
- AT1G14910, ENTH/ANTH/VHS superfamily protein: direct, Oh et al. 2009, PMID 19244139
- UP6 (AT1G16730), uncharacterized protein: direct, Oh et al. 2009, PMID 19244139
- AT1G16840, uncharacterized protein: direct, Oh et al. 2009, PMID 19244139
- AT1G16850, uncharacterized protein: direct, Oh et al. 2009, PMID 19244139
- AT1G17830, hypothetical protein (DUF789): direct, Oh et al. 2009, PMID 19244139
- AT1G19110, inter-alpha-trypsin inhibitor heavy chain-like protein: direct, Oh et al. 2009, PMID 19244139
- CAT3 (AT1G20620), catalase 3: direct, Oh et al. 2009, PMID 19244139
- AT1G22060, sporulation-specific protein: direct, Oh et al. 2009, PMID 19244139
- GI (AT1G22770), gigantea protein (GI): direct, Oh et al. 2009, PMID 19244139
- AT1G27990, uncharacterized protein: direct, Oh et al. 2009, PMID 19244139
- DYL1 (AT1G28330), dormancy-associated protein-like 1: direct, Oh et al. 2009, PMID 19244139
- NUDX25 (AT1G30110), nudix hydrolase homolog 25: direct, Oh et al. 2009, PMID 19244139
- AT1G49500, transcription initiation factor TFIID subunit 1b-like protein: direct, Oh et al. 2009, PMID 19244139
- AT1G56220, Dormancy/auxin associated family protein: direct, Oh et al. 2009, PMID 19244139
- AT1G62290, Saposin-like aspartyl protease family protein: direct, Oh et al. 2009, PMID 19244139
- LBD40 (AT1G67100), LOB domain-containing protein 40: direct, Oh et al. 2009, PMID 19244139
- AT1G67310, Calmodulin-binding transcription activator protein with CG-1 and Ankyrin domain: direct, Oh et al. 2009, PMID 19244139
- AT1G68670, myb-like transcription factor family protein: direct, Oh et al. 2009, PMID 19244139
- BIM2 (AT1G69010), BES1-interacting Myc-like protein 2: direct, Oh et al. 2009, PMID 19244139
- AT1G69840, SPFH/Band 7/PHB domain-containing membrane-associated protein family: direct, Oh et al. 2009, PMID 19244139
- AT1G70790, Calcium-dependent lipid-binding (CaLB domain) family protein: direct, Oh et al. 2009, PMID 19244139
- CKX5 (AT1G75450), cytokinin oxidase 5: direct, Oh et al. 2009, PMID 19244139
- AT1G75490, Integrase-type DNA-binding superfamily protein: direct, Oh et al. 2009, PMID 19244139
- AT1G75810, uncharacterized protein: direct, Oh et al. 2009, PMID 19244139
- ACR3 (AT1G76990), ACT domain repeat 3: direct, Oh et al. 2009, PMID 19244139
- BEH4 (AT1G78700), BES1/BZR1 homolog 4: direct, Oh et al. 2009, PMID 19244139
- RGA1 (AT2G01570), GRAS family transcription factor family protein: direct, Oh et al. 2009, PMID 19244139
- PHYB (AT2G18790), phytochrome B: direct, Oh et al. 2009, PMID 19244139
- GLYI8 (AT2G28420), Lactoylglutathione lyase / glyoxalase I family protein: direct, Oh et al. 2009, PMID 19244139
- CYS2 (AT2G31980), PHYTOCYSTATIN 2: direct, Oh et al. 2009, PMID 19244139
- ABI5 (AT2G36270), Basic-leucine zipper (bZIP) transcription factor family protein: direct, Oh et al. 2009, PMID 19244139
- AT2G38465, uncharacterized protein: direct, Oh et al. 2009, PMID 19244139
- AT2G44920, Tetratricopeptide repeat (TPR)-like superfamily protein: direct, Oh et al. 2009, PMID 19244139
- AT2G45590, Protein kinase superfamily protein: direct, Oh et al. 2009, PMID 19244139
- AT2G45620, Nucleotidyltransferase family protein: direct, Oh et al. 2009, PMID 19244139
- AT2G45820, Remorin family protein: direct, Oh et al. 2009, PMID 19244139
- AT2G45910, U-box domain-containing protein kinase family protein: direct, Oh et al. 2009, PMID 19244139
- GBF3 (AT2G46270), G-box binding factor 3: direct, Oh et al. 2009, PMID 19244139
- ROPGAP3 (AT2G46710), Rho GTPase activating protein with PAK-box/P21-Rho-binding domain-containing protein: direct, Oh et al. 2009, PMID 19244139
- RAD23C (AT3G02540), Rad23 UV excision repair protein family: direct, Oh et al. 2009, PMID 19244139
- AT3G03150, uncharacterized protein: direct, Oh et al. 2009, PMID 19244139
- GID1A (AT3G05120), alpha/beta-Hydrolases superfamily protein: direct, Oh et al. 2009, PMID 19244139
- BRG3 (AT3G12920), SBP (S-ribonuclease binding protein) family protein: direct, Oh et al. 2009, PMID 19244139
- AT3G14360, alpha/beta-Hydrolases superfamily protein: direct, Oh et al. 2009, PMID 19244139
- BGLU44 (AT3G18080), B-S glucosidase 44: direct, Oh et al. 2009, PMID 19244139
- BUB3.1 (AT3G19590), Transducin/WD40 repeat-like superfamily protein: direct, Oh et al. 2009, PMID 19244139
- ALDH2C4 (AT3G24503), aldehyde dehydrogenase 2C4: direct, Oh et al. 2009, PMID 19244139
- ABI3 (AT3G24650), AP2/B3-like transcriptional factor family protein: direct, Oh et al. 2009, PMID 19244139
- AT3G25870, uncharacterized protein: direct, Oh et al. 2009, PMID 19244139
- NIT1 (AT3G44310), nitrilase 1: direct, Oh et al. 2009, PMID 19244139
- PYE (AT3G47640), basic helix-loop-helix (bHLH) DNA-binding superfamily protein: direct, Oh et al. 2009, PMID 19244139
- AT3G47650, DnaJ/Hsp40 cysteine-rich domain superfamily protein: direct, Oh et al. 2009, PMID 19244139
- HA4 (AT3G47950), H[+]-ATPase 4: direct, Oh et al. 2009, PMID 19244139
- AT3G52500, Eukaryotic aspartyl protease family protein: direct, Oh et al. 2009, PMID 19244139
- AT3G56350, Iron/manganese superoxide dismutase family protein: direct, Oh et al. 2009, PMID 19244139
- AT3G57020, Calcium-dependent phosphotriesterase superfamily protein: direct, Oh et al. 2009, PMID 19244139
- AT3G60690, SAUR-like auxin-responsive protein family: direct, Oh et al. 2009, PMID 19244139
- AT3G61420, BSD domain (BTF2-like transcription factors, Synapse-associated proteins and DOS2-like proteins): direct, Oh et al. 2009, PMID 19244139
- ARF18 (AT3G61830), auxin response factor 18: direct, Oh et al. 2009, PMID 19244139
- PIL2 (AT3G62090), phytochrome interacting factor 3-like 2: direct, Oh et al. 2009, PMID 19244139
- AT-HSFA7B (AT3G63350), winged-helix DNA-binding transcription factor family protein: direct, Oh et al. 2009, PMID 19244139
- HSD5 (AT4G10020), hydroxysteroid dehydrogenase 5: direct, Oh et al. 2009, PMID 19244139
- AT4G18650, transcription factor-like protein: direct, Oh et al. 2009, PMID 19244139
- RING (AT4G19700), SBP (S-ribonuclease binding protein) family protein: direct, Oh et al. 2009, PMID 19244139
- AT4G24110, NADP-specific glutamate dehydrogenase: direct, Oh et al. 2009, PMID 19244139
- CBSX5 (AT4G27460), Cystathionine beta-synthase (CBS) family protein: direct, Oh et al. 2009, PMID 19244139
- AT4G28240, Wound-responsive family protein: direct, Oh et al. 2009, PMID 19244139
- ACDO1 (AT4G31390), Protein kinase superfamily protein: direct, Oh et al. 2009, PMID 19244139
- AT4G33800, uncharacterized protein: direct, Oh et al. 2009, PMID 19244139
- AT4G37550, Acetamidase/Formamidase family protein: direct, Oh et al. 2009, PMID 19244139
- MIPS1 (AT4G39800), myo-inositol-1-phosphate synthase 1: direct, Oh et al. 2009, PMID 19244139
- AT5G01720, RNI-like superfamily protein: direct, Oh et al. 2009, PMID 19244139
- AT5G01950, Leucine-rich repeat protein kinase family protein: direct, Oh et al. 2009, PMID 19244139
- FHL (AT5G02200), far-red-elongated hypocotyl1-like protein: direct, Oh et al. 2009, PMID 19244139
- AT5G02580, argininosuccinate lyase: direct, Oh et al. 2009, PMID 19244139
- SIR (AT5G04590), sulfite reductase: direct, Oh et al. 2009, PMID 19244139
- AT5G06980, uncharacterized protein: direct, Oh et al. 2009, PMID 19244139
- ST2A (AT5G07010), sulfotransferase 2A: direct, Oh et al. 2009, PMID 19244139
- AT5G07020, proline-rich family protein: direct, Oh et al. 2009, PMID 19244139
- AT5G08139, RING/U-box superfamily protein: direct, Oh et al. 2009, PMID 19244139
- CYP78A7 (AT5G09970), cytochrome P450, family 78, subfamily A, polypeptide 7: direct, Oh et al. 2009, PMID 19244139
- AT5G10740, Protein phosphatase 2C family protein: direct, Oh et al. 2009, PMID 19244139
- AT5G23850, O-glucosyltransferase rumi-like protein (DUF821): direct, Oh et al. 2009, PMID 19244139
- COL4 (AT5G24930), zinc finger CONSTANS-like protein: direct, Oh et al. 2009, PMID 19244139
- AT5G28300, Duplicated homeodomain-like superfamily protein: direct, Oh et al. 2009, PMID 19244139
- AT5G35660, Glycine-rich protein family: direct, Oh et al. 2009, PMID 19244139
- AT5G49710, RING finger protein: direct, Oh et al. 2009, PMID 19244139
- WNK4 (AT5G58350), with no lysine (K) kinase 4: direct, Oh et al. 2009, PMID 19244139
- PSY1 (AT5G58650), plant peptide containing sulfated tyrosine 1: direct, Oh et al. 2009, PMID 19244139
- AT5G61590, Integrase-type DNA-binding superfamily protein: direct, Oh et al. 2009, PMID 19244139
- BAG7 (AT5G62390), BCL-2-associated athanogene 7: direct, Oh et al. 2009, PMID 19244139
- HA11 (AT5G62670), H[+]-ATPase 11: direct, Oh et al. 2009, PMID 19244139
- FP3 (AT5G63530), farnesylated protein 3: direct, Oh et al. 2009, PMID 19244139
- EXL2 (AT5G64260), EXORDIUM like 2: direct, Oh et al. 2009, PMID 19244139
- AT5G65380, MATE efflux family protein: direct, Oh et al. 2009, PMID 19244139
- GRF8 (AT5G65430), general regulatory factor 8: direct, Oh et al. 2009, PMID 19244139
- AT5G66590, CAP (Cysteine-rich secretory proteins, Antigen 5, and Pathogenesis-related 1 protein) superfamily protein: direct, Oh et al. 2009, PMID 19244139
- IDD1 (AT5G66730), C2H2-like zinc finger protein: direct, Oh et al. 2009, PMID 19244139

Repressed targets (62):
- GRXS13 (AT1G03850), Glutaredoxin family protein: direct, Oh et al. 2009, PMID 19244139
- XTH28 (AT1G14720), xyloglucan endotransglucosylase/hydrolase 28: direct, Oh et al. 2009, PMID 19244139
- ABCG11 (AT1G17840), white-brown complex-like protein: direct, Oh et al. 2009, PMID 19244139
- JAZ1 (AT1G19180), jasmonate-zim-domain protein 1: direct, Oh et al. 2009, PMID 19244139
- AT1G19450, Major facilitator superfamily protein: direct, Oh et al. 2009, PMID 19244139
- AT1G25550, myb-like transcription factor family protein: direct, Oh et al. 2009, PMID 19244139
- AT1G26270, Phosphatidylinositol 3- and 4-kinase family protein: direct, Oh et al. 2009, PMID 19244139
- EXPA10 (AT1G26770), expansin A10: direct, Oh et al. 2009, PMID 19244139
- AT1G31240, Bromodomain transcription factor: direct, Oh et al. 2009, PMID 19244139
- AT1G32920, uncharacterized protein: direct, Oh et al. 2009, PMID 19244139
- GTL1 (AT1G33240), GT-2-like 1: direct, Oh et al. 2009, PMID 19244139
- NAC019 (AT1G52890), NAC domain containing protein 19: direct, Oh et al. 2009, PMID 19244139
- PUB19 (AT1G60190), ARM repeat superfamily protein: direct, Oh et al. 2009, PMID 19244139
- RSW10 (AT1G71100), Ribose 5-phosphate isomerase, type A protein: direct, Oh et al. 2009, PMID 19244139
- AT1G74940, cyclin-dependent kinase, putative (DUF581): direct, Oh et al. 2009, PMID 19244139
- AT1G79150, binding protein: direct, Oh et al. 2009, PMID 19244139
- AT1G80440, Galactose oxidase/kelch repeat superfamily protein: direct, Oh et al. 2009, PMID 19244139
- AT1G80530, Major facilitator superfamily protein: direct, Oh et al. 2009, PMID 19244139
- AT2G16660, Major facilitator superfamily protein: direct, Oh et al. 2009, PMID 19244139
- AT2G21520, Sec14p-like phosphatidylinositol transfer family protein: direct, Oh et al. 2009, PMID 19244139
- AT2G27500, Glycosyl hydrolase superfamily protein: direct, Oh et al. 2009, PMID 19244139
- EXPA8 (AT2G40610), expansin A8: direct, Oh et al. 2009, PMID 19244139
- AT2G42770, Peroxisomal membrane 22 kDa (Mpv17/PMP22) family protein: direct, Oh et al. 2009, PMID 19244139
- AT2G43500, Plant regulator RWP-RK family protein: direct, Oh et al. 2009, PMID 19244139
- ABCB4 (AT2G47000), ATP binding cassette subfamily B4: direct, Oh et al. 2009, PMID 19244139
- KUP3 (AT3G02050), K+ uptake transporter 3: direct, Oh et al. 2009, PMID 19244139
- LBD41 (AT3G02550), LOB domain-containing protein 41: direct, Oh et al. 2009, PMID 19244139
- IAA16 (AT3G04730), indoleacetic acid-induced protein 16: direct, Oh et al. 2009, PMID 19244139
- CAX2 (AT3G13320), cation exchanger 2: direct, Oh et al. 2009, PMID 19244139
- GRF5 (AT3G13960), growth-regulating factor 5: direct, Oh et al. 2009, PMID 19244139
- MFP1 (AT3G16000), MAR binding filament-like protein 1: direct, Oh et al. 2009, PMID 19244139
- ASPGB1 (AT3G16150), N-terminal nucleophile aminohydrolases (Ntn hydrolases) superfamily protein: direct, Oh et al. 2009, PMID 19244139
- AT3G17830, Molecular chaperone Hsp40/DnaJ family protein: direct, Oh et al. 2009, PMID 19244139
- ABCG15 (AT3G21090), ABC-2 type transporter family protein: direct, Oh et al. 2009, PMID 19244139
- AT3G21540, transducin family protein / WD-40 repeat family protein: direct, Oh et al. 2009, PMID 19244139
- UGT84A2 (AT3G21560), UDP-Glycosyltransferase superfamily protein: direct, Oh et al. 2009, PMID 19244139
- GATA1 (AT3G24050), GATA transcription factor 1: direct, Oh et al. 2009, PMID 19244139
- AT3G54000, TIP41-like protein: direct, Oh et al. 2009, PMID 19244139
- SIP2 (AT3G57520), seed imbibition 2: direct, Oh et al. 2009, PMID 19244139
- SCE1 (AT3G57870), sumo conjugation enzyme 1: direct, Oh et al. 2009, PMID 19244139
- AT3G62630, stress response NST1-like protein (DUF1645): direct, Oh et al. 2009, PMID 19244139
- CRF1 (AT4G11140), cytokinin response factor 1: direct, Oh et al. 2009, PMID 19244139
- HAT1 (AT4G17460), Homeobox-leucine zipper protein 4 (HB-4) / HD-ZIP protein: direct, Oh et al. 2009, PMID 19244139
- sks4 (AT4G22010), SKU5 similar 4: direct, Oh et al. 2009, PMID 19244139
- IQD22 (AT4G23060), IQ-domain 22: direct, Oh et al. 2009, PMID 19244139
- CRF2 (AT4G23750), cytokinin response factor 2: direct, Oh et al. 2009, PMID 19244139
- CP1 (AT4G36880), cysteine proteinase1: direct, Oh et al. 2009, PMID 19244139
- AT5G03370, acylphosphatase family: direct, Oh et al. 2009, PMID 19244139
- AT5G05600, 2-oxoglutarate (2OG) and Fe(II)-dependent oxygenase superfamily protein: direct, Oh et al. 2009, PMID 19244139
- AT5G10750, enhanced disease resistance-like protein (DUF1336): direct, Oh et al. 2009, PMID 19244139
- AGP15 (AT5G11740), arabinogalactan protein 15: direct, Oh et al. 2009, PMID 19244139
- VPS24.1 (AT5G22950), SNF7 family protein: direct, Oh et al. 2009, PMID 19244139
- AT5G42250, Zinc-binding alcohol dehydrogenase family protein: direct, Oh et al. 2009, PMID 19244139
- EXL3 (AT5G51550), EXORDIUM like 3: direct, Oh et al. 2009, PMID 19244139
- CRF3 (AT5G53290), cytokinin response factor 3: direct, Oh et al. 2009, PMID 19244139
- THE1 (AT5G54380), protein kinase family protein: direct, Oh et al. 2009, PMID 19244139
- AT5G60670, Ribosomal protein L11 family protein: direct, Oh et al. 2009, PMID 19244139
- AT5G65300, uncharacterized protein: direct, Oh et al. 2009, PMID 19244139
- AT5G65900, DEA(D/H)-box RNA helicase family protein: direct, Oh et al. 2009, PMID 19244139
- HEC1 (AT5G67060), basic helix-loop-helix (bHLH) DNA-binding superfamily protein: direct, Oh et al. 2009, PMID 19244139
- RALFL34 (AT5G67070), ralf-like 34: direct, Oh et al. 2009, PMID 19244139
- NAC042 (AT2G43000), NAC domain containing protein 42: direct

Targets with no stated sign (19):
- AT1G03990, Long-chain fatty alcohol dehydrogenase family protein: direct, Oh et al. 2009, PMID 19244139
- TPL (AT1G15750), Transducin family protein / WD-40 repeat family protein: direct, Oh et al. 2009, PMID 19244139
- ESC (AT1G20900), Putative AT-hook DNA-binding family protein: direct, Oh et al. 2009, PMID 19244139
- NAC014 (AT1G33060), NAC 014: direct, Oh et al. 2009, PMID 19244139
- SCL3 (AT1G50420), scarecrow-like 3: direct, Oh et al. 2009, PMID 19244139
- AT1G72820, Mitochondrial substrate carrier family protein: direct, Oh et al. 2009, PMID 19244139
- AGL44 (AT2G14210), AGAMOUS-like 44: direct, Oh et al. 2009, PMID 19244139
- STE1 (AT3G02580), sterol 1: direct, Oh et al. 2009, PMID 19244139
- AT3G13310, Chaperone DnaJ-domain superfamily protein: direct, Oh et al. 2009, PMID 19244139
- AT3G14205, Phosphoinositide phosphatase family protein: direct, Oh et al. 2009, PMID 19244139
- AT3G15200, Tetratricopeptide repeat (TPR)-like superfamily protein: direct, Oh et al. 2009, PMID 19244139
- TPR2 (AT3G16830), Tetratricopeptide repeat (TPR)-like superfamily protein: direct, Oh et al. 2009, PMID 19244139
- AT4G24160, alpha/beta-Hydrolases superfamily protein: direct, Oh et al. 2009, PMID 19244139
- HB22 (AT4G24660), homeobox protein 22: direct, Oh et al. 2009, PMID 19244139
- AT4G35850, Pentatricopeptide repeat (PPR) superfamily protein: direct, Oh et al. 2009, PMID 19244139
- SK13 (AT5G14640), shaggy-like kinase 13: direct, Oh et al. 2009, PMID 19244139
- ATTPPA (AT5G51460), Haloacid dehalogenase-like hydrolase (HAD) superfamily protein: direct, Oh et al. 2009, PMID 19244139
- ARF2 (AT5G62000), auxin response factor 2: direct, Oh et al. 2009, PMID 19244139
- HAK5 (AT4G13420), high affinity K+ transporter 5: direct, Unknown et al., PMID 23825216

Regulator gene: AT2G20180, phytochrome interacting factor 3-like 5
